# DNA polymerase III subunit epsilon
KEGG ortholog K02342
Symbol: dnaQ
EC: 2.7.7.7

Pathways:
* DNA replication (map03030)
* Mismatch repair (map03430)
* Homologous recombination (map03440)

Functional classification:
* KEGG Orthology (KO) > Brite Hierarchies > Protein families: genetic information processing > DNA replication proteins
* KEGG Orthology (KO) > Brite Hierarchies > Protein families: genetic information processing > DNA repair and recombination proteins
* Enzymes > 2. Transferases > 2.7  Transferring phosphorus-containing groups > 2.7.7  Nucleotidyltransferases > 2.7.7.7  DNA-directed DNA polymerase
* DNA replication proteins > Prokaryotic type > DNA Replication Elongation Factors > Elongation factors (bacterial) > DNA polymerase III holoenzyme
* DNA repair and recombination proteins > Prokaryotic type > SSBR (single strand breaks repair) > MMR (mismatch excision repair) > DNA polymerase III holoenzyme
* DNA polymerases [br01612.html] > DNA polymerases in prokaryotes, eukaryotes and viruses

Genes in model organisms:
* Escherichia coli K-12 MG1655: dnaQ
* Mycobacterium tuberculosis H37Rv: Rv2191, dnaQ
* Pseudomonas aeruginosa PAO1: dnaQ, PA3232

Cross-references:
* COG: COG0847
* GO: 0003887

References:
* Cisneros GA et al. Reaction mechanism of the epsilon subunit of E. coli DNA polymerase III: insights into active site metal coordination and catalytically significant residues. J Am Chem Soc 131:1550-6 (2009) doi:10.1021/ja8082818
